Ligand: FRAX597
Type: synthetic organic

Targets:
1. p21 (RAC1) activated kinase 1 [PAK1] (inhibitor, inhibition, family selective; pIC50 8.1; human; PMID 23960073)
2. p21 (RAC1) activated kinase 2 [PAK2] (inhibitor, inhibition, family selective; pIC50 7.9; human; PMID 23960073)
3. p21 (RAC1) activated kinase 3 [PAK3] (inhibitor, inhibition, family selective; pIC50 7.7; human; PMID 23960073)
4. p21 (RAC1) activated kinase 4 [PAK4] (inhibitor, inhibition; pIC50 5.0; human; PMID 23960073)